hydroxycinnamate sugar acid ester biosynthesis

Source: MetaCyc pathway diagram

Processes:
1. D-glucaro-1,5-lactone + H+ + sinapoyl-CoA => coenzyme A + O-sinapoylglucarolactone
   catalysed by: sinapoyl-CoA: glucarolactone sinapoyltransferase (needs or is activated by L-dithiothreitol)
2. sinapoyl-CoA + D-glucarate => coenzyme A + O-sinapoylglucarate
   catalysed by: sinapoyl-CoA: glucarate sinapoyltransferase (needs or is activated by EDTA)
3. D-glucarate + 1-O-sinapoyl-β-D-glucose => D-glucopyranose + O-sinapoylglucarate
   catalysed by: glucarate acyltransferase (acyl-glucose dependent)

Identifier: PWY-7461
